Possible Homo sapiens genes, matched automatically to the figure's text: TLR2, TLR1, TLR6, TLR4, MYD88, TRAF6, TLR9, IRAK4, TLR3, TLR7, TRAF3, IRF5, IRF3
Possible Mus musculus genes, matched automatically to the figure's text: Tlr2, Tlr1, Tlr6, Tlr4, Myd88, Traf6, Tlr9, Irak4, Tlr3, Tlr7, Traf3, Tbk1, Irf5, Irf7, Irf3

Caption: Mechanism of responses of TLRs to EBV and HCMV. EBV activates the MyD88 pathway or the MyD88-independent pathway via the viral envelope and products. Upon EBV stimulation, TLR2, TLR3, TLR7, and TLR9 inside and outside the cells induce NF-κB or IRF-5/7 by a series of protein kinases to produce cyto-inflammatory factors. MyD88 recruits TRAF6 and IRAKs to activate the IKK complex composed of IKKα, IKKβ, and NEMO. Besides acting as an inflammatory mediator, NF-κB also upregulates the expression of LMP1 to trigger moderate inflammation. Similarly, HCMV reacts with TLRs, including TLR2, TLR3, TLR4, and TLR9, through the viral envelope or products. MyD88-NF-κB is the main pathway. However, dsRNA from CMV also activates IRF-3 and TLR3 to promote the expression of inflammatory factors. Meanwhile, the CMV-encoded miR-UL112-3p inhibits activation of the TLR2/NF-κB pathway, as well as the expression of various cytokines
Paper: Toll-like receptor-mediated innate immunity against herpesviridae infection: a current perspective on viral infection signaling pathways. Wenjin Zheng, et al. Virol J. 2020;17:192. PMC7726878, F2
Pathway figure: Responses of TLRs to EBV and HCMV
